Sgpl1: innate immunity interactions
Curated in InnateDB. Organism: Mus musculus.

- Complex of 3 interactors (physical association; Sgpl1 dna). chromatin immunoprecipitation assay, hepatoma cell line, PMID 14521963